Pathway figure: Association of PPARs with neuroinflammation
Paper: Role of PPARs in Progression of Anxiety: Literature Analysis and Signaling Pathways Reconstruction. Olga I. Rudko, et al. PPAR Res. 2020;2020:8859017. PMC7721491, F4
Automatic matches of the figure's words to Homo sapiens gene names (unchecked): IFNG, IL6, TNF

Caption: The association of PPARs with neuroinflammation. (a) The effect of PPARs on neuroinflammation and the association of neuroinflammation with anxiety. (b) The signaling pathway of the blockade by activated PPARs of the transcription factor NF-kappa B, an activator of transcription of cytokines IL6, TNF, and IFNG. The legend in the figure.
